Category: Bladder cancer
Organism: Homo sapiens
Source: CPAD, cancer

Members (27):
CASC2, CBX8, CCL21, CCR7, CDC6, CDKN1A, FGFR1, HEPACAM, IFNL2, IL5, LOXL1, LOXL4, MED19, MSI2, MYLK, NKX2-8, PLCE1, PML, POSTN, PPM1A, PTGS2, PTK2, RASAL2, TRIM59, TRPM7, UPK1B, WIF1